Text mining of the figure suggests these Mus musculus genes: rs, Rf, Hc

Caption: (A) Cones use glutamate (Glu) to signal cone bipolar cells (cBCs) and horizontal cells (HCs). The dendrites of cBCs and HCs have both dopamine D1Rs and GABAARs. Evidence also suggests that HCs provide a feedforward GABA signal to cBC dendrites (shown) and an inhibitory feedback signal to cones (not shown), but the roles of these pathways in producing cBC surrounds remain unclear. (B) Model that accounts for how both the effectiveness of the GABA feedforward signal to ON-cBC dendrites and the strength of ON-cBC surround responses are modulated by gradual changes in the ambient (background) light level. As ambient illumination slowly increases during the morning, reaching a peak at midday, D1R activation increases, which in turn augments intracellular PKA, so that the expression and activity of GABAARs on ON-cBC dendrites - including dendritic tips - are enhanced. As a result, the effectiveness of the GABAAR-mediated feedforward signal from HC dendrites to ON-cBC dendrites increases, enhancing the strength of surround antagonism and activation. Conversely, as background illumination slowly decreases during the afternoon and evening, reaching darkness at night, D1R activation is reduced. This in turn decreases intracellular PKA, substantially lowering GABAAR expression and activity so that ON-cBC surround strength is minimal. Experiments and findings in this study primarily address whether light/dark regulation of ON-cBC dendritic D1Rs and GABAARs modulates the strength of ON-cBC surround light responses.
Paper: Dopamine regulation of GABAA receptors contributes to light/dark modulation of the ON-cone bipolar cell receptive field surround in the retina. Antoine Chaffiol, et al. Curr Biol. ;27(17):2600-2609.e4. PMC5595654, F1
Pathway figure: Dopamine regulation of GABAA receptors contributes to light/dark modulation of the ON-cone bipolar cell receptive field surround in the retina
